Pathway figure: Distinct Roles for Intra- and Extracellular Siderophores during Aspergillus fumigatus Infection
Paper: Distinct Roles for Intra- and Extracellular Siderophores during Aspergillus fumigatus Infection. Markus Schrettl, et al. PLoS Pathog. 2007 Sep;3(9):e128. PMC1971116, F1

Caption: Steps identified during this study are in blue.
